# Anthranilate synthase component 1 (TRP2, YER090W, UniProt P00899); also called Anthranilate synthase component I

Organism: Saccharomyces cerevisiae S288C
EC: 4.1.3.27
General function: Involved in biosynthetic process
Specific function: Chorismate + L-glutamine = anthranilate + pyruvate + L-glutamate

## Reactions
Chorismate + L-Glutamine => Pyruvic acid + L-Glutamic acid + hydron + 2-Aminobenzoic acid

## Pathways
Tryptophan metabolism (PW002442); Phenylalanine, tyrosine and tryptophan biosynthesis (ec00400); Tryptophan metabolism (ec00380)

## Metabolites
L-Glutamine; Chorismate; Pyruvic acid; L-Glutamic acid; 2-Aminobenzoic acid; hydron

## Gene Ontology
Function: oxo-acid-lyase activity; anthranilate synthase activity; lyase activity; carbon-carbon lyase activity; catalytic activity
Process: metabolic process; biosynthetic process; cellular amino acid derivative metabolic process; cellular biogenic amine metabolic process; indolalkylamine metabolic process; tryptophan metabolic process; cellular metabolic process; cellular amino acid and derivative metabolic process; tryptophan biosynthetic process

## References
PMID 6323449, PMID 8432699, PMID 9169868, PMID 7483834, PMID 14562106, PMID 18407956